Schematic illustrating the Sirt1–FGF21 axis and vilda-mediated cardiac protection
DPP-4 inhibitor induces FGF21 expression via sirtuin 1 signaling and improves myocardial energy metabolism. Nozomi Furukawa, et al. Heart Vessels. 2021;36(1):136-146. PMC7788045, F6

A schematic illustrating the Sirt1–FGF21 axis and vilda-mediated cardiac protection. Vilda-induced FGF21 expression in cardiac fibroblasts via Sirt1 and increased myocardial energy metabolism through fibroblast–myocyte interaction. Pressure overload induces cardiac-fibroblast activation in the heart, resulting in the fibroblast-mediated FGF21 pathway dominating (lower). Unknown inhibitory pathway(s) for FGF21 activation in activated cardiac fibroblasts is proposed to account for this observation

Automatic matches of the figure's words to Homo sapiens gene names (unchecked): DPP4, SIRT1, FGF21
